Mechanisms by which TMEM16A promotes the pathogenesis of AP by activating the IP3R/Ca2+/NFKB signaling pathways
TMEM16A Ca2+-activated Cl− channel inhibition ameliorates acute pancreatitis via the IP3R/Ca2+/NFκB/IL-6 signaling pathway. Qinghua Wang, et al. J Adv Res. 2020 May;23:25-35. PMC7016042, Fig. 7

The mechanisms by which TMEM16A promotes the pathogenesis of AP by activating the IP3R/Ca2+/NFκB signaling pathways. TMEM16A is upregulated by IL-6 via the IL-6R/STAT3 signaling pathway. Increased TMEM16A expression promotes intracellular Ca2+ release from the ER via direct interaction with IP3R. Intracellular Ca2+ elevation subsequently activates NFκB signaling, resulting in an increase in IL-6 secretion from acinar cells. IL-6 further promotes TMEM16A expression via the IL-6R/STAT3 signaling pathway. Therefore, a positive activation loop between TMEM16A and the IP3R/ Ca2+/NFκB/IL-6 pathway is important for Ca2+ elevation, NFκB activation and IL-6 release, and thus cooperatively promotes the pathogenesis of AP.
